iECSE_1348: Purine and Pyrimidine Biosynthesis
Organism: Escherichia coli SE11
26 reactions and 22 genes.

1. Phosphoribosylaminoimidazole carboxylase (mutase rxn) (AIRC3), EC 5.4.99.18
   5-amino-1-(5-phospho-D-ribosyl)imidazole-4-carboxylate ⇌ 5-phosphoribosyl-5-carboxyaminoimidazole  (cytosol)
   Genes: ECSE_0548

2. Aspartate carbamoyltransferase (ASPCT), EC 2.1.3.2
   L-Aspartate + Carbamoyl phosphate → N-Carbamoyl-L-aspartate + H+ + Phosphate  (cytosol)
   Genes: (ECSE_4551 and ECSE_4552) or ECSE_4552

3. Dihydroorotase (DHORTS), EC 3.5.2.3
   (S)-Dihydroorotate + H2O ⇌ N-Carbamoyl-L-aspartate + H+  (cytosol)
   Genes: ECSE_1125

4. CTP synthase (glutamine) (CTPS2), EC 6.3.4.2
   ATP + L-Glutamine + H2O + UTP → ADP + CTP + L-Glutamate + 2 H+ + Phosphate  (cytosol)
   Genes: ECSE_3038

5. Dihydoorotic acid dehydrogenase (quinone8) (DHORD2)
   (S)-Dihydroorotate + Ubiquinone-8 → Orotate + Ubiquinol-8  (cytosol)
   Genes: ECSE_1006

6. Orotate phosphoribosyltransferase (ORPT), EC 2.4.2.10
   Orotidine 5'-phosphate + Diphosphate ⇌ Orotate + 5-Phospho-alpha-D-ribose 1-diphosphate  (cytosol)
   Genes: ECSE_3922

7. Glutamine phosphoribosyldiphosphate amidotransferase (GLUPRT), EC 2.4.2.14
   L-Glutamine + H2O + 5-Phospho-alpha-D-ribose 1-diphosphate → L-Glutamate + Diphosphate + 5-Phospho-beta-D-ribosylamine  (cytosol)
   Genes: ECSE_2621

8. Phosphoribosylglycinamide synthase (PRAGSr), EC 6.3.4.13
   ATP + Glycine + 5-Phospho-beta-D-ribosylamine ⇌ ADP + N1-(5-Phospho-D-ribosyl)glycinamide + H+ + Phosphate  (cytosol)
   Genes: ECSE_4294

9. Phosphoribosylglycinamide formyltransferase (GARFT), EC 2.1.2.2
   10-Formyltetrahydrofolate + N1-(5-Phospho-D-ribosyl)glycinamide ⇌ N2-Formyl-N1-(5-phospho-D-ribosyl)glycinamide + H+ + 5,6,7,8-Tetrahydrofolate  (cytosol)
   Genes: ECSE_2786

10. Phosphoribosylformylglycinamidine synthase (PRFGS), EC 6.3.5.3
   ATP + N2-Formyl-N1-(5-phospho-D-ribosyl)glycinamide + L-Glutamine + H2O → ADP + 2-(Formamido)-N1-(5-phospho-D-ribosyl)acetamidine + L-Glutamate + H+ + Phosphate  (cytosol)
   Genes: ECSE_2845

11. Phosphoribosylaminoimidazole synthase (PRAIS), EC 6.3.3.1
   ATP + 2-(Formamido)-N1-(5-phospho-D-ribosyl)acetamidine → ADP + 5-amino-1-(5-phospho-D-ribosyl)imidazole + 2 H+ + Phosphate  (cytosol)
   Genes: ECSE_2785

12. Phosphoribosylaminoimidazole carboxylase (AIRC2), EC 6.3.4.18
   5-amino-1-(5-phospho-D-ribosyl)imidazole + ATP + Bicarbonate → 5-phosphoribosyl-5-carboxyaminoimidazole + ADP + H+ + Phosphate  (cytosol)
   Genes: ECSE_0547

13. Phosphoribosylaminoimidazolecarboxamide formyltransferase (AICART), EC 2.1.2.3
   10-Formyltetrahydrofolate + 5-Amino-1-(5-Phospho-D-ribosyl)imidazole-4-carboxamide ⇌ 5-Formamido-1-(5-phospho-D-ribosyl)imidazole-4-carboxamide + 5,6,7,8-Tetrahydrofolate  (cytosol)
   Genes: ECSE_4295

14. IMP cyclohydrolase (IMPC), EC 2.1.2.3, 3.5.4.10
   H2O + IMP ⇌ 5-Formamido-1-(5-phospho-D-ribosyl)imidazole-4-carboxamide  (cytosol)
   Genes: ECSE_4295

15. GAR transformylase-T (GART), EC 2.1.2.-
   ATP + Formate + N1-(5-Phospho-D-ribosyl)glycinamide → ADP + N2-Formyl-N1-(5-phospho-D-ribosyl)glycinamide + H+ + Phosphate  (cytosol)
   Genes: ECSE_2024

16. Dihydroorotic acid (menaquinone-8) (DHORD5)
   (S)-Dihydroorotate + Menaquinone 8 → Menaquinol 8 + Orotate  (cytosol)
   Genes: ECSE_1006

17. Orotidine-5'-phosphate decarboxylase (OMPDC), EC 4.1.1.23
   H+ + Orotidine 5'-phosphate → CO2 + UMP  (cytosol)
   Genes: ECSE_1332

18. Phosphoribosylaminoimidazolesuccinocarboxamide synthase (PRASCSi_copy1), EC 6.3.2.6
   5-amino-1-(5-phospho-D-ribosyl)imidazole-4-carboxylate + L-Aspartate + ATP → (S)-2-[5-Amino-1-(5-phospho-D-ribosyl)imidazole-4-carboxamido]succinate + ADP + H+ + Phosphate  (cytosol)
   Genes: ECSE_2760

19. Adenylosuccinate lyase (ADSL2r), EC 4.3.2.2
   (S)-2-[5-Amino-1-(5-phospho-D-ribosyl)imidazole-4-carboxamido]succinate ⇌ 5-Amino-1-(5-Phospho-D-ribosyl)imidazole-4-carboxamide + Fumarate  (cytosol)
   Genes: ECSE_1197

20. Adenylsuccinate lyase (ADSL1r), EC 4.3.2.2
   N6-(1,2-Dicarboxyethyl)-AMP ⇌ AMP + Fumarate  (cytosol)
   Genes: ECSE_1197

21. Fumarate dependent DHORD (DHORDfum), EC 1.3.98.1
   (S)-Dihydroorotate + Fumarate → Orotate + Succinate  (cytosol)

22. Phosphoribosylaminoimidazolesuccinocarboxamide synthase (PRASCSi_copy2), EC 6.3.2.6
   5-amino-1-(5-phospho-D-ribosyl)imidazole-4-carboxylate + L-Aspartate + ATP ⇌ (S)-2-[5-Amino-1-(5-phospho-D-ribosyl)imidazole-4-carboxamido]succinate + ADP + H+ + Phosphate  (cytosol)
   Genes: ECSE_2760

23. Adenylosuccinate synthase (ADSS), EC 6.3.4.4
   L-Aspartate + GTP + IMP → N6-(1,2-Dicarboxyethyl)-AMP + GDP + 2 H+ + Phosphate  (cytosol)
   Genes: ECSE_4474

24. GMP reductase (GMPR), EC 1.7.1.7
   GMP + 2 H+ + NADPH → IMP + NADP+ + Ammonium  (cytosol)
   Genes: ECSE_0105

25. IMP dehydrogenase (IMPD), EC 1.1.1.205
   H2O + IMP + NAD+ → H+ + NADH + Xanthosine 5'-phosphate  (cytosol)
   Genes: ECSE_2794

26. GMP synthase (GMPS2), EC 6.3.5.2
   ATP + L-Glutamine + H2O + Xanthosine 5'-phosphate → AMP + L-Glutamate + GMP + 2 H+ + Diphosphate  (cytosol)
   Genes: ECSE_2793

Genes: ECSE_1197, ECSE_4474, ECSE_4295, ECSE_0547, ECSE_0548, ECSE_4551, ECSE_4552, ECSE_3038, ECSE_1006, ECSE_2786, ECSE_2024, ECSE_1125, ECSE_2621, ECSE_0105, ECSE_2793, ECSE_2794, ECSE_1332, ECSE_3922, ECSE_4294, ECSE_2785, ECSE_2760, ECSE_2845